Pathway figure: Hierarchical Feedback Modules and Reaction Hubs in Cell Signaling Networks
Paper: Hierarchical Feedback Modules and Reaction Hubs in Cell Signaling Networks. Jianfeng Xu, et al. PLoS One. 2015;10(5):e0125886. PMC4424001, F2
Automatic matches of the figure's words to Homo sapiens gene names (unchecked): PLCB3, EGFR, SHE

Caption: (A) The sketch is related to the GPCR signaling pathway. The pathway in blue are the skeleton of the forward module depicting how signals propagate forward. Feedback modules in red indicate multiple regulations. The RGS in Module 3 drive two proteins: Gαi-GTP and Gαq-GTP into the off state: Gαi-GDP and Gαq-GDP. Reactions in Module 2 constitute a reaction chain, that is: IP3—> IP4—> IP5—> PIP2, and hence reduce the concentration of IP3. Module 2 and 3 are local feedbacks while Module 4 and 5 are working together serving as a global feedback module (B) The skeleton of the EGFR induced MAPK signaling network. Module 4, 5, 6 are three joint dephosphorylation feedback cycles. Module 4 is engaged in the dephosphorylation of ERK-PP, while Module 5 and 6 are able to convert MEK-PP and Raf* to MEK and Raf. Module 8 is also a local feedback serving as a buffer for the highly regulated compounds: (EGF-EGFR*)2-GAP-Grb2-Sos, (EGF-EGFR*)2-GAP-Shc*-Grb2-Sos. It also takes in the upstream protein Ras-GTP* and feeds the Ras-GDP back. Two global feedback modules reside near the end of the network. (C) A simplified plot of the JAK/STAT signaling network. The binding of the IFN-γ to its receptor causes activation of the transcription factor (STAT1n*)2. The expression product SOCS1 suppresses signaling. SHP-2, serving as a tyrosine phosphatase in Module 3, can directly sequester the activation of (IFN-R-JAK*)2. PPN (nuclear phosphatase TC45) involved in Module 2, and PPX (cytoplasmic phosphatase) embedded in Module 1 act in the same way to capture (STAT1n*)2 or (STAT1c*)2 and feed the inactive STAT1 back to the forward module.
